# Ferritin light chain (gene FTL, UniProt P02792, HMDBP02077, locus 19q13.33); also called Ferritin L subunit

Organism: Homo sapiens
General function: Involved in oxidoreductase activity
Specific function: Stores iron in a soluble, non-toxic, readily available form. Important for iron homeostasis. Iron is taken up in the ferrous form and deposited as ferric hydroxides after oxidation. Also plays a role in delivery of iron to cells. Mediates iron uptake in capsule cells of the developing kidney
Domains: Ferritin (PF00210)

## Associated metabolites
Fe2+; Protoporphyrin IX (PMID 17139284, 17016423, 10592235)

## Gene Ontology
Function: cation binding; oxidoreductase activity; iron ion binding; ferric iron binding; ion binding; metal ion binding; binding; catalytic activity; transition metal ion binding
Process: iron ion transport; transition metal ion transport; homeostatic process; chemical homeostasis; ion homeostasis; cellular ion homeostasis; cellular cation homeostasis; cellular di-, tri-valent inorganic cation homeostasis; cellular iron ion homeostasis; oxidation reduction; establishment of localization; metal ion transport; cation transport; ion transport; metabolic process; biological regulation; regulation of biological quality; transport

## References
PMID 15489334, PMID 19608861, PMID 17974005, PMID 3840162, PMID 3858810, PMID 3754330, PMID 3023856, PMID 6653779, PMID 8706699, PMID 16116125